Isoquinoline alkaloid biosynthesis in Escherichia coli
Subsystem of Escherichia coli str. B substr. BL21(DE3) (BioModels MODEL2408040002), a genome-scale metabolic model of Escherichia coli. It holds 2 reactions and 4 genes.
The model assigns no subsystems; reactions are grouped by the KEGG pathway of their KEGG reaction, so a group may be only a fragment of its pathway.

- Dopamine + H2O + O2 -> 3,4-Dihydroxyphenylacetaldehyde + Hydrogen peroxide + Ammonium in the periplasm. 4-(2-Aminoethyl)-1,2-benzenediol:oxygen oxidoreductase(deaminating)(flavin-containing) (EC 1.4.3.21, 1.4.3.4, 1.4.9.2, 1.4.99.4), encoded by tynA. Rhea 27946, 27947; KEGG R04300; MetaNetX MNXR94989.
- 2-Oxoglutarate + L-Tyrosine <-> 3-(4-Hydroxyphenyl)pyruvate + L-Glutamate in the cytosol. Tyrosine transaminase (EC 2.6.1.1, 2.6.1.5, 2.6.1.57, 2.6.1.9), encoded by aspC or tyrB or ilvE. Rhea 15093, 15094; KEGG R00734; MetaNetX MNXR105000.

Genes: tynA, aspC, tyrB, ilvE